D-Alanine metabolism

ModelSEED model template for fungi. Each reaction is followed by the functional roles that bring it into a model.

L-Alanine <=> D-Alanine (rxn00283; conditional)
  requires: Alanine racemase, biosynthetic (EC 5.1.1.1) OR Alanine racemase, catabolic (EC 5.1.1.1) OR Alanine racemase (EC 5.1.1.1)
2-Oxoglutarate + D-Alanine <=> Pyruvate + D-Glutamate (rxn00849; conditional)
  requires: D-alanine aminotransferase (EC 2.6.1.21) OR D-amino-acid transaminase (EC 2.6.1.21)
Pyruvate + D-Amino acid <=> D-Alanine + 2-Oxo acid (rxn05982; conditional)
  requires: D-amino-acid transaminase (EC 2.6.1.21)
ATP + D-Alanine + (D-Ala1->2Gro-1-P)n <=> ADP + Phosphate + H+ + D-Alanyl-alanyl-poly(glycerolphosphate) (rxn06669; conditional)